References for The Cytoplasmic Membrane-Periplasmic Auxiliary-2 (MPA2) Family (TC 8.A.4)

Arrecubieta, C., T.C. Hammarton, B. Barrett, S. Chareonsudjai, N. Hodson, D. Rainey and I.S. Roberts (2001). The transport of group 2 capsular polysaccharides across the periplasmic space in Escherichia coli. J. Biol. Chem. 276: 4245-4250.
Drummelsmith, J. and C. Whitfield (2000). Translocation of group 1 capsular polysaccharide to the surface of Escherichia coli requires a multimeric complex in the outer membrane. EMBO J. 19: 57-66.
Hashimoto, Y., N. Li, H. Yokoyama, and T. Ezaki. (1993). Complete nucleotide sequence and molecular characterization of ViaB region encoding Vi antigen in Salmonella typhi. J. Bacteriol. 175: 4456-4465.
Larue, K., R.C. Ford, L.M. Willis, and C. Whitfield. (2011). Functional and structural characterization of polysaccharide co-polymerase proteins required for polymer export in ATP-binding cassette transporter-dependent capsule biosynthesis pathways. J. Biol. Chem. 286: 16658-16668.
Paulsen, I.T., A. M. Beness and M.H. Saier, Jr. (1997). Computer-based analyses of the protein constituents of transport systems catalyzing export of complex carbohydrates in bacteria. Microbiol. 143: 2685-2699.
Whitfield, C. and I. S. Roberts (1999). Structure, assembly and regulation of expression of capsules in Escherichia coli. Mol. Microbiol. 31: 1307-1319.